Mercaptoethanol
Mus musculus, Comparative Toxicogenomics Database, MeSH D008623

Mercaptoethanol results in increased expression of protein:
- Cyp2a5 (PMID 35341795)

Interactions in context:
- Mercaptoethanol inhibits the reaction [Mercuric Chloride inhibits the reaction [AQP11 protein results in increased transport of Water]] (PMID 21251984)
- Mercaptoethanol inhibits the reaction [Mercuric Chloride results in decreased activity of AQP7 protein] (PMID 10777495)
- Mercaptoethanol inhibits the reaction [Ziram results in decreased expression of and results in increased degradation of CASP1 protein] (PMID 25929180)
- Mercaptoethanol inhibits the reaction [linderalactone inhibits the reaction [Lipopolysaccharides results in increased phosphorylation of CHUK protein]] (PMID 37741124)
- Mercaptoethanol inhibits the reaction [farrerol results in increased expression of HMOX1 protein] (PMID 26111761)
- Mercaptoethanol inhibits the reaction [linderalactone inhibits the reaction [Lipopolysaccharides results in increased phosphorylation of and results in increased degradation of NFKBIA protein]] (PMID 37741124)
- Mercaptoethanol inhibits the reaction [Carbaryl inhibits the reaction [Lipopolysaccharides results in increased expression of NOS2 protein]] (PMID 15907790)
- PIGL protein affects the susceptibility to Mercaptoethanol deficiency (PMID 25250048)
- RFFL protein affects the susceptibility to Mercaptoethanol deficiency (PMID 25250048)
- Mercaptoethanol inhibits the reaction [[cinnamaldehyde co-treated with Glucose deficiency] results in decreased activity of SLC2A1 protein] (PMID 20955755)
- Mercaptoethanol affects the reaction [Resveratrol results in decreased expression of SLC9A1 mRNA] (PMID 18951995)
- Mercaptoethanol affects the reaction [Resveratrol results in decreased expression of SLC9A1 protein] (PMID 18951995)
- TIAM1 protein affects the susceptibility to Mercaptoethanol deficiency (PMID 25250048)

Effects on cell and tissue processes:
- Mercaptoethanol promotes the reaction [Mitogens results in increased lymphocyte activation], in Lymphocytes, Cells, Cultured (PMID 3742607)
- Mercaptoethanol inhibits the reaction [linderalactone inhibits the reaction [[Lipopolysaccharides results in increased positive regulation of nitric oxide biosynthetic process] which results in increased abundance of Nitric Oxide]], in RAW 264.7 Cells (PMID 37741124)
